MNXR199309: phosphoglucan, water dikinase

Reaction: a 6-phosphogluco-maltodextrin (MNXM1370930) + ATP (MNXM3) + H2O (WATER) = a poly-6-phosphogluco-maltodextrin (MNXM1370931) + AMP (MNXM728294) + phosphate (MNXM9)
Not balanced or not checked.
Compounds:
- a 6-phosphogluco-maltodextrin (MNXM1370930; metacycM:6-Phosphogluco-Maltodextrins), C18H30O19P*, charge -2, SMILES [*]O[C@H]1[C@H](O)[C@@H](O)[C@@H](O[C@H]2[C@H](O)[C@@H](O)[C@@H](O[C@H]3[C@H](O)[C@@H](O)C(O)O[C@@H]3CO)O[C@@H]2COP(=O)([O-])[O-])O[C@@H]1CO
- ATP (MNXM3; chebi:30616), C10H12N5O13P3, charge -4, SMILES NC1=NC=NC2=C1N=CN2[C@@H]1O[C@H](COP(=O)([O-])OP(=O)([O-])OP(=O)([O-])[O-])[C@@H](O)[C@H]1O
- H2O (WATER; mnx:WATER), H2O, charge 0, SMILES [H]O[H]
- a poly-6-phosphogluco-maltodextrin (MNXM1370931; metacycM:Poly-6-Phosphogluco-Maltodextrins), C18H29O22P2*, charge -4, SMILES [*]O[C@H]1[C@H](O)[C@@H](O)[C@@H](O[C@H]2[C@H](O)[C@@H](O)[C@@H](O[C@H]3[C@H](O)[C@@H](O)C(O)O[C@@H]3COP(=O)([O-])[O-])O[C@@H]2COP(=O)([O-])[O-])O[C@@H]1CO
- AMP (MNXM728294; chebi:456215), C10H12N5O7P, charge -2, SMILES NC1=NC=NC2=C1N=CN2[C@@H]1O[C@H](COP(=O)([O-])[O-])[C@@H](O)[C@H]1O
- phosphate (MNXM9; chebi:43474), HO4P, charge -2, SMILES [H]OP(=O)([O-])[O-]
EC numbers: 2.7.9.5 (phosphoglucan, water dikinase)

The same reaction in each source database:
- MetaCyc RXN-12202: a 6-phosphogluco-maltodextrin + ATP + H2O => a poly-6-phosphogluco-maltodextrin + AMP + phosphate + 2 H+
